A compound

[Properties]
  Formula: C19H22O6
  Exact mass: 346.1416
  Mol weight: 346.37

[Classification]
  Phytochemical compounds > Terpenoids > Diterpenoids (C20) > Gibberellins

The compound described above: Antheridic acid
KEGG compound C09062
Also called: Antheridiogen-An

[Cross-references]
  CAS: 34327-25-8
  PubChem: 11254
  ChEBI: 2750
  KNApSAcK: C00003403
  J-GLOBAL: J20.229K J336.444E
